Organism: Mus musculus
Source: miRTarBase
Content: experimentally tested microRNA to target interactions; genes are those of the organism named

Weak evidence from HITS-CLIP, PMID 21258322 (14):
Acsm2, Mc1r, Camk4, Padi2, T2, Xpo7, Usp45, Ptpn7, Armc2, Lrrc8e, Dmbx1, Matcap1, Atad2, Coro2a

Weak evidence from HITS-CLIP, PMID 23142080 (3):
- Havcr2 (hepatitis A virus cellular receptor 2)
- Ncbp3 (nuclear cap binding subunit 3)
- Nphs2 (nephrosis 2, podocin)

Weak evidence from HITS-CLIP, PMID 23597149 (1):
Coa5

Weak evidence from HITS-CLIP, PMID 25083871 (3):
- Cpeb3 (cytoplasmic polyadenylation element binding protein 3)
- Nav2 (neuron navigator 2)
- Prtg (protogenin)

microRNA: mmu-miR-1964-5p
